Curated chemical-gene interactions, Comparative Toxicogenomics Database
Organism: Mesocricetus auratus

The compound results in increased expression of protein:
- FGF2, IL10, IL1B, MAPK1, MAPK3, MIF, NOS2, TGFB1, TNF (PMID 30125396)

The compound results in increased expression of mRNA:
- ACE2, DUSP1, IL1B, RELA, TNF (PMID 30125396)

The compound results in increased activity of protein:
- MPO (PMID 30125396)

Interactions in context:
- Olmesartan Medoxomil inhibits the reaction [the compound results in increased expression of ACE2 mRNA] (PMID 30125396)
- Olmesartan Medoxomil inhibits the reaction [the compound results in increased expression of DUSP1 mRNA] (PMID 30125396)
- Olmesartan Medoxomil inhibits the reaction [the compound results in increased expression of FGF2 protein] (PMID 30125396)
- Olmesartan Medoxomil inhibits the reaction [the compound results in increased expression of IL10 protein] (PMID 30125396)
- Olmesartan Medoxomil inhibits the reaction [the compound results in increased expression of IL1B mRNA] (PMID 30125396)
- Olmesartan Medoxomil inhibits the reaction [the compound results in increased expression of IL1B protein] (PMID 30125396)
- Olmesartan Medoxomil inhibits the reaction [the compound results in increased expression of MAPK1 protein] (PMID 30125396)
- Olmesartan Medoxomil inhibits the reaction [the compound results in increased expression of MAPK3 protein] (PMID 30125396)
- Olmesartan Medoxomil inhibits the reaction [the compound results in increased expression of MIF protein] (PMID 30125396)
- Olmesartan Medoxomil inhibits the reaction [the compound results in increased activity of MPO protein] (PMID 30125396)
- Olmesartan Medoxomil inhibits the reaction [the compound results in increased expression of NOS2 protein] (PMID 30125396)
- Olmesartan Medoxomil inhibits the reaction [the compound results in increased expression of RELA mRNA] (PMID 30125396)
- Olmesartan Medoxomil inhibits the reaction [the compound results in increased expression of TGFB1 protein] (PMID 30125396)
- Olmesartan Medoxomil inhibits the reaction [the compound results in increased expression of TNF mRNA] (PMID 30125396)
- Olmesartan Medoxomil inhibits the reaction [the compound results in increased expression of TNF protein] (PMID 30125396)

Effects on cell and tissue processes:
- the compound results in increased positive regulation of inflammatory response, in Mouth (PMID 30125396)
- Olmesartan Medoxomil inhibits the reaction [the compound results in increased positive regulation of inflammatory response], in Mouth (PMID 30125396)

Compound: Fluorouracil (MeSH D005472)
